Organism: Homo sapiens
Source: DisGeNet, disease

Members (2):
1. IL6, KRAS

Category: Intracranial Arteriovenous Malformation, Ruptured